Organism: Homo sapiens
Modification: phosphorylation

Substrates and sites (the sources may list a subunit or partner of the modifying enzyme):
MAP3K7: Thr184 [KEA; PMID 10838074]; Thr187 [KEA; PMID 10838074]
PTPN3: Ser359 [KEA; PMID 9341175]

Enzyme: NR2C2
Protein name: Nuclear receptor subfamily 2 group C member 2